MNXR171394: reaction in the MetaNetX namespace

Reaction: 3-O-[N-acetyl-alpha-D-glucosaminyl]-L-seryl-[protein] + UDP = L-seryl-[protein] + UDP-N-acetyl-alpha-D-glucosamine
Not balanced or not checked.
Compounds:
- 3-O-[N-acetyl-alpha-D-glucosaminyl]-L-seryl-[protein] (MNXM1091088; rheaG:15471)
- UDP (MNXM1102128; chebi:58223), C9H11N2O12P2, charge -3, SMILES O=C1C=CN([C@@H]2O[C@H](COP(=O)([O-])OP(=O)([O-])[O-])[C@@H](O)[C@H]2O)C(=O)N1
- L-seryl-[protein] (MNXM1091328; rheaG:9863)
- UDP-N-acetyl-alpha-D-glucosamine (MNXM1104529; chebi:57705), C17H25N3O17P2, charge -2, SMILES CC(=O)N[C@H]1[C@@H](OP(=O)([O-])OP(=O)([O-])OC[C@H]2O[C@@H](N3C=CC(=O)NC3=O)[C@H](O)[C@@H]2O)O[C@H](CO)[C@@H](O)[C@@H]1O

The same reaction in each source database:
- Rhea 59872: L-seryl-[protein] + UDP-N-acetyl-alpha-D-glucosamine = 3-O-[N-acetyl-alpha-D-glucosaminyl]-L-seryl-[protein] + UDP + H(+)
